HNRNPUL1 (Homo sapiens): relations recorded in Comparative Toxicogenomics Database
This database curates links between chemicals and genes. Its gene-to-gene pairs are inferred by rule, often only because both genes are linked to the same chemical, so the cited papers may not show a direct effect.

HNRNPUL1 has its expression controlled by FGF2 [PMID 37664457].
HNRNPUL1 has its state changed by AQP7 [PMID 11972053, 32406909]; AQP9 [PMID 11972053, 19341753, 32406909]; AS3MT [PMID 28537708, 32406909]; CTSL [PMID 23968587, 32406909]; GSTO1 [PMID 16930657, 32406909]; OGA; PNP [PMID 12928150, 19248796, 32406909]; SLCO1B1 [PMID 16479312, 32406909].
HNRNPUL1 is affected by 2,2',4,4'-Tetrabromodiphenyl ether [PMID 31675489]; 2,4,6-tribromophenol [PMID 31675489]; 4,4'-sulfonyldiphenol [PMID 34186270]; Bisphenol B [PMID 34186270]; CGP 52608 [PMID 28238834]; Copper [PMID 20971185]; Delta(9)-tetrahydrocannabinol [PMID 29691375]; FR900359 [PMID 37730182]; acetylsalicylic acid [PMID 15928584]; acrolein [PMID 32699268]; aflatoxin B1 [PMID 30157460]; alpha-pinene [PMID 32699268]; aristolochic acid A [PMID 33212167]; arsenite(3-) [PMID 32406909]; atrazine [PMID 22378314]; bathocuproine disulfonic acid [PMID 15477007]; benzo[a]pyrene [PMID 27901495]; bisphenol A [PMID 31601247, 31675489, 37567409]; bisphenol F [PMID 34186270]; cadmium dichloride [PMID 24527689]; cisplatin [PMID 27594783]; cobalt dichloride [PMID 19320972]; coumarin [PMID 35688186]; dicrotophos [PMID 28302478]; enzyme inhibitor [PMID 23301498].
HNRNPUL1 is affected by ivermectin [PMID 32959892]; ozone [PMID 32699268]; paracetamol [PMID 21420995, 33387578]; pyrrolidine dithiocarbamate [PMID 15477007]; ribonucleotide; valproic acid [PMID 29154799]; volatile organic compound [PMID 32699268].
HNRNPUL1 is in a complex with G3BP1; RORA.